Protein: Jak1 (Janus kinase 1)
Species: Mus musculus
Database: PhosphoSitePlus regulatory sites
Protein type: EC 2.7.10.2; KINASE; Kinase, protein; Protein kinase, TK; Protein kinase, tyrosine (non-receptor)
UniProt: P52332

Modified sites with a known effect (2):
- K249 ubiquitylation: NVFKDFLkEFNNKTI | domain FERM_F2 | function: protein degradation; ubiquitination | note: K48-linked polyubiquitination and degradation; JAK1 ubiquitination and JAK1-mediated ISGs antiviral activity | PMID 37399196
- Y939 phosphorylation: YHENIVKyKGICMED | domain PK_Tyr_Ser-Thr | function: enzymatic activity, inhibited | note: mutation Y939F increases activity of Jak1 in vitro | PMID 18682290
